SEC61A2 (Sec61 alpha 2 subunit (S. cerevisiae))
Signalling relations curated in SPIKE. Organism: Homo sapiens.

- Upstream: MYC inhibits (-) SEC61A2 by transcription regulation. MYC putative target genes [Zeller 2006, PMID 17093053]
- Interacts with: CFTR (Y2H) [PMID 17145710]